Data on one enzyme class from the literature (BRENDA)

Natural substrates and products:
- 3,4-dehydroadipyl-CoA semialdehyde + NADP+ + H2O -> 3,4-dehydroadipyl-CoA + NADPH + H+ (enzyme of the aerobic benzoyl-coenzyme A catabolic pathway); Aromatoleum evansii [Gescher 2006]
- 3,4-dehydroadipyl-CoA semialdehyde + NADP+ + H2O -> 3,4-dehydroadipyl-CoA + NADPH + H+ (the enzyme is involved in the benzoate oxidation (box) pathway); Paraburkholderia xenovorans [Bajns J. 2008]
- cis-3,4-dehydroadipyl-CoA semialdehyde + NADP+ + H2O -> cis-3,4-dehydroadipyl-CoA + NADPH + H+ (catalytic mechanism proposed in detail); Paraburkholderia xenovorans [Bains 2011]

Substrates and products:
- the native substrate (3,4-dehydroadipyl-CoA semialdehyde) is not tested as it is commercially unavailable. The enzyme is preferentially active towards linear medium-chain to long-chain aldehydes as compared to branched-chain, short-chain or aromatic aldehydes; Paraburkholderia xenovorans [Bajns J. 2008]
- 3,4-dehydroadipyl-CoA semialdehyde + NADP+ + H2O -> 3,4-dehydroadipyl-CoA + NADPH + H+; Aromatoleum evansii, Aromatoleum evansii KB740 [Rather 2010]
- 3,4-dehydroadipyl-CoA semialdehyde + NADP+ + H2O -> 3,4-dehydroadipyl-CoA + NADPH + H+ (the molar ratio of mol of converted substrate per mol of NADPH formed is estimated to be 1); Aromatoleum evansii [Gescher 2006]
- 3,4-didehydroadipyl-CoA semialdehyde + NAD+ + H2O <=> 3,4-didehydroadipyl-CoA + NADH + H+; Paraburkholderia xenovorans [Bajns J. 2008]
- benzaldehyde + NADP+ + H2O -> benzoate + NADPH + H+; Paraburkholderia xenovorans [Bajns J. 2008]
- formaldehyde + NADP+ + H2O -> formate + NADPH + H+; Paraburkholderia xenovorans [Bajns J. 2008]
- heptaldehyde + NADP+ + H2O -> heptanoate + NADPH + H+; Paraburkholderia xenovorans [Bajns J. 2008]
- isovaleraldehyde + NADP+ + H2O -> isovalerate + NADPH + H+; Paraburkholderia xenovorans [Bajns J. 2008]
- propionaldehyde + NADP+ + H2O -> propionate + NADPH + H+; Paraburkholderia xenovorans [Bajns J. 2008]
- propionaldehyde + NADP+ + H2O -> propionate + NADPH + H+ (propionaldehyde is used as the aldehydic substrate in enzyme assay because of commercial unavailability of the native substrate); Paraburkholderia xenovorans [Bains 2011]
- valeraldehyde + NADP+ + H2O -> valerate + NADPH + H+; Paraburkholderia xenovorans [Bajns J. 2008]

Cofactors:
- NAD+ (the enzyme is more active in the presence of NADP+ relative to NAD+. Crystallographic data show that cofactor selectivity is governed by a complex network of hydrogen bonds between the oxygen atoms of the 2'-phosphoryl moiety of NADP+ and a threonine/lysine pair on the enzyme); Paraburkholderia xenovorans [Bajns J. 2008]
- NADP+; Aromatoleum evansii [Rather 2010]
- NADP+ (no activity (below 2%) with NAD+. The molar ratio of mol of converted substrate per mol of NADPH formed is estimated to be 1); Aromatoleum evansii [Gescher 2006]
- NADP+ (the enzyme is more active in the presence of NADP+ relative to NAD+. Crystallographic data show that cofactor selectivity is governed by a complex network of hydrogen bonds between the oxygen atoms of the 2'-phosphoryl moiety of NADP+ and a threonine/lysine pair on the enzyme); Paraburkholderia xenovorans [Bajns J. 2008]

Metals and ions:
- salt concentrations up to 500 mM KCl have no effect on enzyme activity; Aromatoleum evansii [Gescher 2006]

Inhibitors (-):
- salt concentrations up to 500 mM KCl and EDTA concentrations up to 50 mM have no effect on enzyme activity; Aromatoleum evansii [Gescher 2006]

KM:
- 0.016 mM for NADP+ (pH 7.2); Aromatoleum evansii [Gescher 2006]
- 0.025 mM for 3,4-dehydroadipyl-CoA semialdehyde (pH 7.2); Aromatoleum evansii [Gescher 2006]
- 0.04 mM for NADP+ (in 50 mM Tris-HCl (pH 7.5), at 25°C); Paraburkholderia xenovorans [Bajns J. 2008]
- 0.042 mM for heptaldehyde (in 50 mM Tris-HCl (pH 7.5), at 25°C); Paraburkholderia xenovorans [Bajns J. 2008]
- 0.3 mM for Valeraldehyde (in 50 mM Tris-HCl (pH 7.5), at 25°C); Paraburkholderia xenovorans [Bajns J. 2008]
- 0.501 mM for NAD+ (in 50 mM Tris-HCl (pH 7.5), at 25°C); Paraburkholderia xenovorans [Bajns J. 2008]
- 1.21 mM for propionaldehyde (in 50 mM Tris-HCl (pH 7.5), at 25°C); Paraburkholderia xenovorans [Bajns J. 2008]
- 1.66 mM for Isovaleraldehyde (in 50 mM Tris-HCl (pH 7.5), at 25°C); Paraburkholderia xenovorans [Bajns J. 2008]
- 1.9 mM for formaldehyde (in 50 mM Tris-HCl (pH 7.5), at 25°C); Paraburkholderia xenovorans [Bajns J. 2008]
- 4.15 mM for benzaldehyde (in 50 mM Tris-HCl (pH 7.5), at 25°C); Paraburkholderia xenovorans [Bajns J. 2008]

kcat:
- no activities detectable for C296A and E257Q mutant enzymes; Paraburkholderia xenovorans [Bains 2011]
- 0.019 s-1 for benzaldehyde (in 50 mM Tris-HCl (pH 7.5), at 25°C); Paraburkholderia xenovorans [Bajns J. 2008]
- 0.04 s-1 for NADP+ (in 50 mM Tris-HCl (pH 7.5), at 25°C, cosubstrate: propionaldehyde); Paraburkholderia xenovorans [Bajns J. 2008]
- 0.046 s-1 for formaldehyde (in 50 mM Tris-HCl (pH 7.5), at 25°C); Paraburkholderia xenovorans [Bajns J. 2008]
- 0.074 s-1 for Isovaleraldehyde (in 50 mM Tris-HCl (pH 7.5), at 25°C); Paraburkholderia xenovorans [Bajns J. 2008]
- 0.501 s-1 for NAD+ (in 50 mM Tris-HCl (pH 7.5), at 25°C, cosubstrate: propionaldehyde); Paraburkholderia xenovorans [Bajns J. 2008]
- 12.1 s-1 for propionaldehyde (K168A mutant enzyme, pH 7.5, temperature not specified in the publication); Paraburkholderia xenovorans [Bains 2011]
- 14.6 s-1 for propionaldehyde (E400A mutant enzyme, pH 7.5, temperature not specified in the publication); Paraburkholderia xenovorans [Bains 2011]
- 16.2 s-1 for propionaldehyde (E496A mutant enzyme, pH 7.5, temperature not specified in the publication); Paraburkholderia xenovorans [Bains 2011]
- 162 s-1 for propionaldehyde (wild type enzyme, pH 7.5, temperature not specified in the publication); Paraburkholderia xenovorans [Bains 2011]
- 2.32 s-1 for propionaldehyde (in 50 mM Tris-HCl (pH 7.5), at 25°C); Paraburkholderia xenovorans [Bajns J. 2008]
- 29.9 s-1 for heptaldehyde (in 50 mM Tris-HCl (pH 7.5), at 25°C); Paraburkholderia xenovorans [Bajns J. 2008]
- 36.8 s-1 for propionaldehyde (E167A mutant enzyme, pH 7.5, temperature not specified in the publication); Paraburkholderia xenovorans [Bains 2011]
- 45 s-1 for 3,4-dehydroadipyl-CoA semialdehyde (pH 7.2); Aromatoleum evansii [Gescher 2006]
- 45 s-1 for NADP+ (pH 7.2); Aromatoleum evansii [Gescher 2006]
- 5.16 s-1 for Valeraldehyde (in 50 mM Tris-HCl (pH 7.5), at 25°C); Paraburkholderia xenovorans [Bajns J. 2008]
- 5.75 s-1 for propionaldehyde (H485A mutant enzyme, pH 7.5, temperature not specified in the publication); Paraburkholderia xenovorans [Bains 2011]

Specific activity:
- 0.17 µmol/min/mg (extracts of cells grown aerobically on benzoate); Aromatoleum evansii [Gescher 2006]

Function:
- metabolism (enzyme catalyzes an essential step in the metabolism of benzoate in Burkholderia xenovorans LB400); Paraburkholderia xenovorans [Bains 2011]

Variants:
- C296A (same purification behavior as the native enzyme indicating that the mutation does not alter basic enzyme structure, but no catalytic activity detected consistent with a critical nucleophilic role for C296); Paraburkholderia xenovorans [Bains 2011]
- E167A (significant reduction in enzyme activity but not perturbing the overall structure, significant reduction in activity of 77%, likely candidate to present the catalytic water to the general base E257 that leads to deacylation and product release); Paraburkholderia xenovorans [Bains 2011]
- E257Q (tolerated with respect to overall protein stability, but dramatic reduction in kcat value and no activity detectable, E257 serves probably as the primary general base to deprotonate the nucleophilic C296); Paraburkholderia xenovorans [Bains 2011]
- E400A (91% reduction in kcat value, E400 plays an essential role in facilitating the acquisition of the hydride conformation); Paraburkholderia xenovorans [Bains 2011]
- E496A (significant reduction in enzyme activity but not perturbing the overall structure, significant reduction in activity of 90%); Paraburkholderia xenovorans [Bains 2011]
- H485A (dramatic reduction in enzyme solubility); Paraburkholderia xenovorans [Bains 2011]
- H485Q (completely recalcitrant to purification, H485 may be important in stabilizing the nicotinamide amide moiety of NADP+); Paraburkholderia xenovorans [Bains 2011]
- K168A (significant reduction in enzyme activity but not perturbing the overall structure, significant reduction in activity of 92.5%, K168 likely serves to stabilize charges and tune pKa of the active site glutamate side-chains); Paraburkholderia xenovorans [Bains 2011]

Subunits:
- forms a dimer in solution with a molecular mass of 110000, SDS-PAGE; Paraburkholderia xenovorans [Bajns J. 2008]
- dimer (2 * 54000); Aromatoleum evansii [Gescher 2006]
- homodimer (2 * 54000); Aromatoleum evansii [Rather 2010]

Molecular weight:
- 54000 Da (2 * 54000); Aromatoleum evansii [Gescher 2006, Rather 2010]

pH optimum:
- 7.2; Aromatoleum evansii [Gescher 2006]

pH range:
- 6.2-8.8 (50% of maximal activity at pH 6.2 and pH 8.8); Aromatoleum evansii [Gescher 2006]

Storage:
- -20°C, enzyme could be stored without appreciable loss of activity for months at -20°C in the presence of 10% (v/v) glycerol; Aromatoleum evansii [Gescher 2006]

Crystal structure:
- E257Q-NADP+ mutant at 1.4 A resolution, C296A-NADP+ at 1.4 A resolution, E167A mutant at 1.6 A resolution, E496A mutant at 1.65 A resolution; Paraburkholderia xenovorans [Bains 2011]
- sitting drop vapour diffusion method, at 18°C in 29% PEG 3350K and 100 mM bis-Tris (pH 6.0), 1.6 A crystal structure of ALDHC in complex with NADPH bound in the cofactor-binding pocket and an ordered fragment of a polyethylene glycol molecule bound in the substrate tunnel; Paraburkholderia xenovorans [Bajns J. 2008]

Cloning:
- expressed in Escherichia coli BL21 Star (DE3) cells; Paraburkholderia xenovorans [Bajns J. 2008]
- expression in Escherichia coli as a protein tagged at its N terminus with maltose-binding protein; Aromatoleum evansii [Gescher 2006]
- mutations confirmed by sequence analysis; Paraburkholderia xenovorans [Bains 2011]

Purification:
- by nickel affinity column and gel filtration; Paraburkholderia xenovorans [Bains 2011]

Enzyme: EC 1.2.1.77: 3,4-dehydroadipyl-CoA semialdehyde dehydrogenase (NADP+).
Synonyms: 3,4-dehydroadipyl-CoA semialdehyde dehydrogenase, ALDH, ALDHC, BoxD, NADP+-dependent aldehyde dehydrogenase
MetaCyc pathways: benzoyl-CoA degradation I (aerobic); isopropylamine degradation
Protein:
- Aromatoleum evansii, Aromatoleum evansii KB740 [Gescher 2006, Rather 2010]
- Bxe_A1420 (Q13WK4); Paraburkholderia xenovorans [Bajns J. 2008, Bains 2011]
Names used:
- 3,4-dehydroadipyl-CoA semialdehyde dehydrogenase; Aromatoleum evansii [Gescher 2006]
- ALDH; Paraburkholderia xenovorans [Bains 2011]
- ALDHC; Paraburkholderia xenovorans [Bajns J. 2008]
- BoxD; Aromatoleum evansii [Gescher 2006, Rather 2010]
- NADP+-dependent aldehyde dehydrogenase; Aromatoleum evansii [Rather 2010]

References:
[Bajns J. 2008] Bajns J., Boulanger MJ. Structural and biochemical characterization of a novel aldehyde dehydrogenase encoded by the benzoate oxidation pathway in Burkholderia xenovorans LB400 (2008), J. Mol. Biol., 379, 597-608.
[Gescher 2006] Gescher, J.; Ismail, W.; Olgeschläger, E.; Eisenreich, W.; Wörth, J.; Fuchs, G. Aerobic benzoyl-coenzyme A (CoA) catabolic pathway in: conversion of ring cleavage product by 3,4-dehydroadipyl-CoA semialdehyde dehydrogenase (2006), J. Bacteriol., 188, 2919-2927.
[Rather 2010] Rather, L.J.; Knapp, B.; Haehnel, W.; Fuchs, G. Coenzyme A-dependent aerobic metabolism of benzoate via epoxide formation (2010), J. Biol. Chem., 285, 20615-20624.
[Bains 2011] Bains, J.; Leon, R.; Temke, K.G.; Boulanger, M.J. Elucidating the reaction mechanism of the benzoate oxidation pathway encoded aldehyde dehydrogenase from Burkholderia xenovorans LB400 (2011), Protein Sci., 20, 1048-1059.